MNXR173997: 2-hydroxy-6-oxohepta-2,4-dienoate hydrolase

Reaction: 2-Hydroxy-6-oxo-hept-2,4-dienoate + H2O = 2-keto-4-pentenoate + H(+) + acetate
Mass and charge balanced.
Compounds:
- 2-Hydroxy-6-oxo-hept-2,4-dienoate (MNXM1363902; seedM:cpd03715), C7H7O4, charge -1, SMILES CC(=O)CC=CC(=O)C(=O)[O-]
- H2O (WATER; mnx:WATER), H2O, charge 0, SMILES [H]O[H]
- 2-keto-4-pentenoate (MNXM1364413; seedM:cpd27712), C5H5O3, charge -1, SMILES C=CCC(=O)C(=O)[O-]
- H(+) (MNXM1; mnx:PROTON), H, charge 1, SMILES [H+]
- acetate (MNXM26; chebi:30089), C2H3O2, charge -1, SMILES CC(=O)[O-]
EC numbers: 3.7.1.-

The same reaction in each source database:
- ModelSEED rxn17395 (2-hydroxy-6-oxohepta-2,4-dienoate hydrolase; 2-OH-6-OXOHEPTA-2-4-DIENOATE-HYDR-RXN.c): H2O + 2-Hydroxy-6-oxo-hept-2,4-dienoate = Acetate + H+ + 2-keto-4-pentenoate
